MNXR176442: RXN-12533.c

Reaction: S-substituted gamma-glutamyl-L-cysteine + H2O = S-Substituted-L-Cysteines + L-glutamate
Not balanced or not checked.
Compounds:
- S-substituted gamma-glutamyl-L-cysteine (MNXM12920; chebi:143789), C8H12N2O5S*, charge -1, SMILES [*]SC[C@H](NC(=O)CC[C@H]([NH3+])C(=O)[O-])C(=O)[O-]
- H2O (WATER; mnx:WATER), H2O, charge 0, SMILES [H]O[H]
- S-Substituted-L-Cysteines (MNXM681270; seedM:cpd28141), C3H6NO2S*, charge 0, SMILES [*]SC[C@H]([NH3+])C(=O)[O-]
- L-glutamate (MNXM741173; chebi:29985), C5H8NO4, charge -1, SMILES [NH3+][C@@H](CCC(=O)[O-])C(=O)[O-]
EC numbers: 3.4.13.-; 3.4.13.M2

The same reaction in each source database:
- ModelSEED rxn22977 (RXN-12533.c): H2O + S-Substituted-Glutamyl-Cysteine = L-Glutamate + S-Substituted-L-Cysteines
